Biopterin (cpd03754) in ModelSEED biochemistry

formula C9H11N5O3, charge 0, mass 237.0; SMILES C[C@H](O)[C@H](O)c1cnc2nc(N)[nH]c(=O)c2n1; InChIKey LHQIJBMDNUYRAM-DZSWIPIPSA-N

Synonyms: (-)-biopterin; 2-Amino-6-(1,2-dihydroxypropyl)-4(1H)-pteridinone; 2-amino-6-[(1R,2S)-1,2-dihydroxypropyl]pteridin-4(3H)-one; 6-(L-erythro-1,2-dihydroxypropyl)-pterin; L-erythro-biopterin; a 2-amino-4-hydroxy-6-(1,2-dihydroxypropyl)-pteridine; a biopterin

KEGG C06313; MetaCyc All-Biopterines, CPD-10819; ChEBI 63931

Formed in:
- 2 NADP + Tetrahydrobiopterin <=> 2 NADPH + 2 H+ + Biopterin (rxn01323, EC 1.5.1.33)
- 2 NADP + TETRA-H-BIOPTERIN <=> 2 NADPH + 2 H+ + Biopterin (rxn16871, EC 1.5.1.33)